Histone deacetylase inhibition leads to Neural crest cell migration, reduced
Key event relationship 1802, AOP-Wiki
Upstream event: Histone deacetylase inhibition
Downstream event: Neural crest cell migration, reduced

Part of:
- Histone deacetylase inhibition leads to impeded craniofacial development (AOP 274)

Description:
Histone acetylation is regulated by the opposing actions of histone acetylases (HATs) and histone deacetylases (HDACs). Inhibition of HDACs will be lead to hyperacetylation of histones, relaxed chromatin structure and permissive transcription, ultimately resulting in broadly altered gene expression patterns. These alterations in gene expression patterns are likely to be, at least in part, the basis of observable reduction of migration of neural crest cells (NCCs).

Biological plausibility:
The formation of neural crest cells (NCCs) takes place after neurulation in the developing embryo. Prior to migration, NCCs undergo epithelial to mesenchymal transition (EMT), characterized by extensively altered cellular morphology by the suppression of E-cadherin transcription (Bhatt et al., 2013). This transcriptional regulation, resulting in released cell adhesion is affected by transcription factors of the Snail family (Cano et al., 2000; Taneyhill et al., 2007; Bolos et al., 2016). The effect of HDAC inhibition on EMT has been studied most extensively in the context of cancer treatment, and numerous studies have been devoted to explore the effectiveness of chemical HDAC inhibitors as potential chemotherapeutics (Drummond et al., 2005). Several studies have found that HDAC inhibition attenuates EMT, though comparatively few focusing on EMT in pre-migratory NCCs. However chromatin immunoprecipitation experiments have demonstrated that a genetic loci of importance to EMT, a target of a Snail family transcription factor, in pre-migratory NCCs exhibits dramatic deacetylation at the time of EMT initiation (Strobl-Mazzulla and Bronner, 2012). This indicates that HDAC inhibition is likely to affect the process of EMT in NCCs as well. Furthermore, in vitro studies have shown attenuation of NCC migration in response to chemical HDAC inhibition (Dreser et al., 2015; Pallocca et al., 2016) and NCC migration has been shown to be affected in vivo by antisense mediated genetic knock down of a specific HDAC encoding gene (DeLaurier et al., 2012).

Empirical evidence:
In vitro scratch assay data has shown reducing effects of HDAC inhibitors on the migration of NCCs. Different HDAC inhibitors have been shown to exert similar gene regulatory effects on NCCs in vitro (Dreser et al., 2015; Pallocca et al., 2016).
Genetic manipulations have been applied in vivo to show that HDAC4 is important to cranial NCC migration in developing zebrafish (DeLaurier et al., 2012).

Uncertainties and inconsistencies:
In an in vivo situation, it is uncertain whether observed reduction of NCC migration is caused by the effects of HDAC vs. HAT action on histones, or other proteins that exhibit altered acetylation patterns in response to HDAC inhibition, e.g. tubulin (Hubbert et al., 2002).
Members of the Snail family of proteins have been reported to be dispensable in mammals (Murray and Gridley, 2006), indicating that conclusions regarding the importance of HDAC activity in relation to Snail regulation and EMT must be made with caution.

References:
Bhatt, S., Diaz, R., Trainor, P. a, Wu, D.K., Kelley, M.W., Tam, P.L., et al. (2013), Cold Spring Harb Perspect Biol 5: 1–20.
Bolos, V., Peinado, H., Perez-Moreno, M.A., Fraga, M.F., Esteller, M., and Cano, A. (2016), J Cell Sci 129: 1283–1283
Cano, A., Pérez-Moreno, M.A., Rodrigo, I., Locascio, A., Blanco, M.J., Barrio, M.G. del, et al. (2000), Nat Cell Biol 2: 76–83
DeLaurier, A., Nakamura, Y., Braasch, I., Khanna, V., Kato, H., Wakitani, S., et al. (2012), BMC Dev Biol 12: 16
Dreser, N., Zimmer, B., Dietz, C., S??gis, E., Pallocca, G., Nyffeler, J., et al. (2015), Neurotoxicology 50: 56–70.
Drummond, D.C., Noble, C.O., Kirpotin, D.B., Guo, Z., Scott, G.K., and Benz, C.C. (2005), Annu Rev Pharmacol Toxicol 45: 495–528.
Hubbert, C., Guardiola, A., Shao, R., Kawaguchi, Y., Ito, A., Nixon, A., et al. (2002), Nature 417: 455–458.
Murray, S.A., and Gridley, T. (2006), Proc Natl Acad Sci 103: 10300–10304.
Pallocca, G., Grinberg, M., Henry, M., Frickey, T., Hengstler, J.G., Waldmann, T., et al. (2016), Arch Toxicol 90: 159–180.
Strobl-Mazzulla, P.H., and Bronner, M.E. (2012), J Cell Biol 198: 999–1010.
Taneyhill, L.A., Coles, E.G., and Bronner-Fraser, M. (2007), Development 134: 1481–1490.